Relations of Homo sapiens RASL10A in Comparative Toxicogenomics Database, through Pathway Commons

RASL10A is affected by 1-chloro-2,4-dinitrobenzene; 5-aza-2'-deoxycytidine [PMID 23300844]; Arsenic Trioxide [PMID 19128835, 21461292]; Licochalcone B [PMID 33647349]; N(alpha)-methyl-L-tryptophan [PMID 31054353]; aflatoxin B1 [PMID 27153756]; all-trans-retinoic acid [PMID 23724009]; aristolochic acid A [PMID 33212167]; benzo[a]pyrene [PMID 17879257, 27901495]; butanal [PMID 26079696]; cisplatin [PMID 23300844]; melphalan [PMID 22363485]; paracetamol [PMID 26690555, 33387578]; sunitinib [PMID 31533062]; valproic acid [PMID 25979313, 28001369].